# ADAM2
Organism: Homo sapiens
Identifier: Q99965
Protein name: Disintegrin and metalloproteinase domain-containing protein 2

Regulation collected from pathway and interaction resources:
1. CD9 (CD9 antigen) acts on ADAM2 [Cellinker, HPRD, Ramilowski2015, SPIKE; PMID 10518536, 16189514]
2. ITGA6 (Integrin alpha-6) acts on ADAM2 [HPMR; PMID 9889149]
3. ITGB1 (Integrin beta-1) acts on ADAM2 [HPMR; PMID 9889149]
4. CTNNB1 (Catenin beta-1) represses transcription of ADAM2 [TFactS; PMID 15979100]
5. Binding partners, no direction known: CLGN [HPRD, SPIKE; PMID 11784061, 16189514]

Intercellular roles and location: adhesion, cell adhesion, cell surface, cell surface enzyme, cell surface ligand, ecm regulator, intracellular, plasma membrane, plasma membrane transmembrane, transmembrane, transmembrane predicted